Caption: In this model, TCR binding strength (avidity) during the cortical selection process steers stage 0 iNKT cells to specific cell fates. For iNKT cells, which express a semi-invariant TCR alpha chain, TCR beta chain usage can influence TCR binding avidity. For example, Vβ2 and Vβ7 chains tend to confer higher binding avidity. TCRs with high avidity drive NKT2 differentiation preferentially, TCRs with intermediate binding avidity drive NKT17 differentiation, and those with low binding avidity drive commitment to the NKT1 pathway. NKT progenitor (NKTp) cells finish their differentiation in the medulla.
Paper: Recent advances in iNKT cell development. Kristin Hogquist, et al. F1000Res. 2020;9:F1000 Faculty Rev-127. PMC7043113, F2
Pathway figure: T-cell receptor (TCR) signaling in the cortex for invariant natural killer T (iNKT) differentiation
